MNXR138343: reaction in the MetaNetX namespace

Reaction: (S)-methylmalonyl-CoA (MNXM1107904) + Di-methyl behenic acid (MNXM6237) + 2 NADPH (MNXM738702) = CO2 (MNXM13) + 2 NADP(+) (MNXM5) + CoA (MNXM727276) + Tri-methyl lignoceric acid (MNXM7837) + H2O (WATER)
Not balanced or not checked.
Compounds:
- (S)-methylmalonyl-CoA (MNXM1107904; chebi:57327), C25H35N7O19P3S, charge -5, SMILES C[C@@H](C(=O)[O-])C(=O)SCCNC(=O)CCNC(=O)[C@H](O)C(C)(C)COP(=O)([O-])OP(=O)([O-])OC[C@H]1O[C@@H](N2C=NC3=C2N=CN=C3N)[C@H](O)[C@@H]1OP(=O)([O-])[O-]
- Di-methyl behenic acid (MNXM6237; biggM:dmbhn)
- NADPH (MNXM738702; chebi:57783), C21H26N7O17P3, charge -4, SMILES NC(=O)C1=CN([C@@H]2O[C@H](COP(=O)([O-])OP(=O)([O-])OC[C@H]3O[C@@H](N4C=NC5=C4N=CN=C5N)[C@H](OP(=O)([O-])[O-])[C@@H]3O)[C@@H](O)[C@H]2O)C=CC1
- CO2 (MNXM13; chebi:16526), CO2, charge 0, SMILES O=C=O
- NADP(+) (MNXM5; chebi:58349), C21H25N7O17P3, charge -3, SMILES NC(=O)C1=CC=C[N+]([C@@H]2O[C@H](COP(=O)([O-])OP(=O)([O-])OC[C@H]3O[C@@H](N4C=NC5=C4N=CN=C5N)[C@H](OP(=O)([O-])[O-])[C@@H]3O)[C@@H](O)[C@H]2O)=C1
- CoA (MNXM727276; chebi:57287), C21H32N7O16P3S, charge -4, SMILES CC(C)(COP(=O)([O-])OP(=O)([O-])OC[C@H]1O[C@@H](N2C=NC3=C2N=CN=C3N)[C@H](O)[C@@H]1OP(=O)([O-])[O-])[C@@H](O)C(=O)NCCC(=O)NCCS
- Tri-methyl lignoceric acid (MNXM7837; biggM:tmlgnc)
- H2O (WATER; mnx:WATER), H2O, charge 0, SMILES [H]O[H]

The same reaction in each source database:
- BiGG FASm2402: CO2 CO2 + Coenzyme A + H2O H2O + 2 Nicotinamide adenine dinucleotide phosphate + Tri-methyl lignoceric acid = 3 H+ + (S)-Methylmalonyl-CoA + 2 Nicotinamide adenine dinucleotide phosphate - reduced + Di-methyl behenic acid
